A KEGG ortholog group

[Functional classification]
KEGG Orthology (KO) > Brite Hierarchies > Protein families: genetic information processing > Transcription machinery
KEGG Orthology (KO) > Brite Hierarchies > Protein families: genetic information processing > Chromosome and associated proteins
Transcription machinery > Eukaryotic type > RNA polymerase II system > Coactivators > SWI/SNF complex
Chromosome and associated proteins > Eukaryotic type > Chromatin remodeling factors > SWI/SNF complex

The ortholog described above: SWI/SNF complex component SWP73
KEGG ortholog K11775
Symbol: SNF12, SWP73

[Genes in model organisms]
Saccharomyces cerevisiae (budding yeast): SNF12

[References]
Cairns BR et al. Essential role of Swp73p in the function of yeast Swi/Snf complex. Genes Dev 10:2131-44 (1996) PMID:8804308
